MNXR179387: PRPPAMIDOTRANS-RXN

Reaction: 5-phospho-alpha-D-ribose 1-diphosphate + L-glutamine = diphosphate + 5-phospho-beta-D-ribosylamine + L-glutamate
Not balanced or not checked.

The same reaction in each source database:
- ModelSEED rxn30751 (PRPPAMIDOTRANS-RXN; reac_582): PPi + L-Glutamate + 5-Phosphoribosylamine = L-Glutamine + PRPP
